# DGKA
Type: protein
Organism: Homo sapiens
Identifier: P23743
Protein name: Diacylglycerol kinase alpha

Curated causal relations that act on it:
1. SRC (Proto-oncogene tyrosine-protein kinase Src) up-regulates DGKA by phosphorylation at Tyr335 (ILPPSSIyPSVLASG).
  Evidence (PMID 17700527; Homo sapiens): Diacylglycerol kinase-alpha phosphorylation by src on y335 is required for activation, membrane recruitment and hgf-induced cell motility.